Bictegravir sodium (JAN/USAN)
KEGG drug D10910

[Properties]
  Formula: C21H17F3N3O5. Na
  Exact mass: 471.1018
  Mol weight: 471.36

[Efficacy]
  Antiviral, HIV integrase inhibitor

[Targets]
  HIV-1 integrase

[Pathways of the targets]
  Viral genome structure (ko03230)
  Viral replication (ko03240)
  Viral life cycle - HIV-1 (ko03250)

[Class]
  Antiviral
  DG03107  Anti-HIV agent
  DG03135  HIV integrase inhibitor

[Classification]
  Drug groups > Antiviral > DG03107  Anti-HIV agent > DG03135  HIV integrase inhibitor > DG02404  Bictegravir
  Antimicrobials > Antivirals > Genome replication inhibitor > HIV integrase inhibitor

[Comment]
  Treatment of HIV-1 infection
  Chemical structure group: DG02404
  Product (mixture): D11039<JP/US>

[Cross-references]
  CAS: 1807988-02-8
  PubChem: 342581767
